Organism: Escherichia coli K-12
Assembly: Homodimer, Homotetramer

Components:
- mutS (DNA mismatch repair protein MutS, UniProt P23909), 2 copies

PDB structures: 1ng9, 1oh5, 1oh6, 1oh7, 1oh8, 1w7a, 1wbb, 1e3m, 1wb9, 1wbd, 2wtu, 3k0s, 2ok2
Evidence: physical interaction evidence used in manual assertion (ECO:0000353); intact:EBI-6976263

Complex: MutS DNA mismatch repair complex
Complex Portal accession: CPX-93

Mismatch repair complex, involved in the recognition and repair of base-base and small insertion/deletion mismatches that appear as a consequence of DNA polymerase errors during replication or homologous recombination. Strand recognition necessary for removal of DNA biosynthetic errors from the daughter strand is based on the transient absence of d(GATC) methylation in the newly synthesized DNA strand (hemimethylation). Repair is initiated by the binding of mutS to a mismatch or to a small insertion-deletion loop.

Properties: MutS binds DNA as a homodimer. After mismatch recognition, MutS exchanges ADP for ATP and undergoes a conformational change to form a sliding clamp on DNA. By interactions via C-terminal domains, the MutS dimers can form tetramers. Tetrameric MutS has a slow dissociation from DNA, which can be due to occasional bending over and binding DNA in its two binding sites. In contrast, the dimer dissociation is faster, primarily dependent on a combination of the type of mismatch and the flanking sequence.

Gene Ontology: MutS complex (GO:1990710); mismatched DNA binding (GO:0030983); ATP binding (GO:0005524); DNA-dependent ATPase activity (GO:0008094); mismatch repair (GO:0006298); magnesium ion binding (GO:0000287)